Pathway figure: SLs and sugar signaling in abiotic stress responses
Paper: Decoding the sugar–strigolactone crosstalk: new frontier in plant growth and stress resilience. Yuhui Wang, et al. Hortic Res. 2026 Jan;13(1). PMC12881860, F6

Caption: SLs and sugar signaling in abiotic stress responses. Abiotic stresses activate SnRK1 (Sucrose non-fermenting Related Kinase1), which leads to the induction of catabolic pathways, growth inhibition, and activation of the ABA (Abscisic Acid) response, ultimately resulting in stomatal closure. These stresses also suppress TOR (Target Of Rapamycin) kinase activity, negatively affecting growth, nutrient uptake, and stomatal function, thereby contributing to drought and heat tolerance. Similarly, abiotic stresses inhibit HXK1 (Hexokinase1), which also promotes stomatal closure and enhances protection against oxidative stress, notably through the induction of anthocyanin biosynthesis. In parallel, abiotic stresses stimulate SL biosynthesis and signaling, which influence root architecture, promote arbuscular mycorrhizal fungi (AMF) symbiosis and root hair growth, and reduce water loss. These effects collectively improve nutrient uptake and increase tolerance to heat and drought. SLs are also implicated in enhancing freezing tolerance. Finally, SLs and HXK1 converge in the regulation of anthocyanin biosynthesis. Blue arrows represent activation, red blunt-ended lines indicate repression
